MNXR107996: glutathione:lipid-hydroperoxide oxidoreductase

Reaction: lipid (MNXM12117) + glutathione disulfide (MNXM1371191) + 2 H2O (WATER) = a hydroperoxy polyunsaturated fatty acid (MNXM16642) + 2 glutathione (MNXM490899)
Not balanced or not checked.
Compounds:
- lipid (MNXM12117; chebi:18059)
- glutathione disulfide (MNXM1371191; chebi:58297), C20H30N6O12S2, charge -2, SMILES [NH3+][C@@H](CCC(=O)N[C@@H](CSSC[C@H](NC(=O)CC[C@H]([NH3+])C(=O)[O-])C(=O)NCC(=O)[O-])C(=O)NCC(=O)[O-])C(=O)[O-]
- H2O (WATER; mnx:WATER), H2O, charge 0, SMILES [H]O[H]
- a hydroperoxy polyunsaturated fatty acid (MNXM16642; chebi:134019), CHO4*, charge -1, SMILES O=C([O-])[*]OO
- glutathione (MNXM490899; chebi:57925), C10H16N3O6S, charge -1, SMILES [NH3+][C@@H](CCC(=O)N[C@@H](CS)C(=O)NCC(=O)[O-])C(=O)[O-]
EC numbers: 1.11.1.12 (phospholipid-hydroperoxide glutathione peroxidase)

The same reaction in each source database:
- KEGG R03167 (glutathione:lipid-hydroperoxide oxidoreductase): Lipid hydroperoxide + 2 Glutathione <=> Lipid + Glutathione disulfide + 2 H2O
- ModelSEED rxn06330 (glutathione:lipid-hydroperoxide oxidoreductase; Glutathione:lipid-hydroperoxide oxidoreductase; R03167): 2 GSH + Lipid hydroperoxide = 2 H2O + Oxidized glutathione + Lipid
